Regulon: PyrR regulon
Organism: Streptococcus gallolyticus UCN34
Source: RegPrecise 3
Regulator type: RNA regulatory element
Size: 10 genes in 3 operons
Method: comparative genomics reconstruction; positions are relative to the first gene's start codon
Biological process: Pyrimidine metabolism
Effector: PyrR
Regulator family: RF00515
Regulog: PyrR - Streptococcaceae

Regulated operons:
- pyrF-GALLO_0969-pyrE. Element: TAACCTTTAATTGAG... at -143 (score 57.6). Genes: pyrF (GALLO_0968): Orotidine 5'-phosphate decarboxylase (EC 4.1.1.23); GALLO_0969: hypothetical protein; pyrE (GALLO_0970): Orotate phosphoribosyltransferase (EC 2.4.2.10).
- pyrK-pyrD. Element: AAACCTTTAATTAAG... at -148 (score 52.7). Genes: pyrK (GALLO_0966): Dihydroorotate dehydrogenase electron transfer subunit (EC 1.3.3.1); pyrD (GALLO_0967): Dihydroorotate dehydrogenase, catalytic subunit (EC 1.3.3.1).
- pyrR-pyrP-pyrB-carA-carB. Element: ATTATCCTTTAATAC... at -139 (score 62.1). Genes: pyrR (GALLO_1337): Uracil phosphoribosyltransferase (EC 2.4.2.9) / Pyrimidine operon regulatory protein PyrR; pyrP (GALLO_1336): Xanthine/uracil permease; pyrB (GALLO_1335): Aspartate carbamoyltransferase (EC 2.1.3.2); carA (GALLO_1334): Carbamoyl-phosphate synthase small chain (EC 6.3.5.5); carB (GALLO_1333): Carbamoyl-phosphate synthase large chain (EC 6.3.5.5).
